# tektin-5
KEGG ortholog K18632
Symbol: TEKT5

[Genes in model organisms]
- Homo sapiens (human): TEKT5
- Rattus norvegicus (rat): Tekt5
